Pathway figure: Differential Gene Expression Profiles and Selected Cytokine Protein Analysis of Mediastinal Lymph Nodes of Horses with Chronic Recurrent Airway Obstruction (RAO) Support an Interleukin-17 Immune Response
Paper: Differential Gene Expression Profiles and Selected Cytokine Protein Analysis of Mediastinal Lymph Nodes of Horses with Chronic Recurrent Airway Obstruction (RAO) Support an Interleukin-17 Immune Response. Alexandra Korn, et al. PLoS One. 2015;10(11):e0142622. PMC4642978, Fig 1
Automatic matches of the figure's words to Homo sapiens gene names (unchecked): SAA2, RBP4, LOX, VPREB1, DEFB4B, FGA, AQP5

Caption: The relationship between 19 of the highly expressed (focus molecules) from the microarray data set and other molecules, as derived from the Ingenuity Pathways Knowledge Base, is shown. Up-regulated genes are shown in red and down-regulated genes are in green. For molecules depicted in white, expression data were either not measured or were not significantly changed in the equine microarray data. (The networks were generated through the use of QIAGEN’s Ingenuity Pathway Analysis (IPA QIAGEN Redwood City, www.qiagen.com/ingenuity).
